Repair Pathway Choices and Consequences at the Double-Strand Break
Repair Pathway Choices and Consequences at the Double-Strand Break. Raphael Ceccaldi, et al. Trends Cell Biol. ;26(1):52-64. PMC4862604, F4

(A) In the case of a HR defect, such as mutations in BRCA1/2 genes, Polυ is overexpressed. Polυ blocks the formation of RAD51–ssDNA nucleofilament and thus RAD51 toxicity in cells deficient in HR. (B) At the same time, Polυ is recruited to DNA damage sites by PARP1 where it performs untemplated error-prone synthesis required for alt-EJ. Polυ recruitment to damage sites might also depend on other alt-EJ factors (gray circles). Abbreviation: ssDNA, single-stranded DNA.

Text mining of the figure suggests these Homo sapiens genes: AHR, BRCA1, PALB2, BRCA2, POLE, RAD51
